Organism: Homo sapiens
Source: DisGeNet, disease

Members (8):
CAV3, CHRNA7, CHRNB2, GPD1L, KCNJ8, SCN1B, SCN5A, SLC6A4

Category: Sudden infant death syndrome